SynGO synapse annotation of Phb1
Organism: Rattus norvegicus
Type: Gene Ontology causal activity model
Rationale: Prohibitin (as well as Prohibitin-2) has no detectable transmembrane domain, however, it copurifies with protein fractions highly enriched in docked synaptic vesicles.. Experimental description: To isolate docking complexes from rat brain, we first prepared synaptosomes and subjected them to limited proteolysis to dissociate pre- and postsynaptic membranes (Figure 1A). p. 286

Annotated activities:
1. activity of Phb1 [PMID 23622064]
   occurs in: extrinsic component of presynaptic active zone membrane (part of GABA-ergic synapse (part of brain)) [PMID 23622064]
2. activity of Phb1 [PMID 23622064]
   occurs in: extrinsic component of presynaptic active zone membrane (part of glutamatergic synapse (part of brain)) [PMID 23622064]

Gene products: Phb1